SynGO synapse annotation of Hspa8
GO-CAM causal activity model. Organism: Rattus norvegicus.
Rationale: Fig.2: "Association properties of HSP70 with the PSD" - "As shown in Figure 2C, Hsp70 and the lower band of Hsc70 are not specifically enriched in the PSD fraction. Interestingly, the amount of the upper band (75 kDa) of Hsc70 is dramatically reduced (14.1 ± 2.2%, n = 2, that of synaptosome) in the One-Triton PSD fraction (Fig. 2C, Hsc70, upper arrowhead), indicating that the majority of this protein is removed by 0.5% Triton X-100 and that it may not be an intrinsic member of the PSD." Fig.5: "Expression of Hsp70 in dissociated hippocampal neurons" - "The subcellular distribution of Hsc70 immunoreactivity was similar to that of Hsp70 in that most of the puncta were double-labeled with both Hsc70 and PSD-95 antibodies (Fig. 6A)" Fig.8: "Immunoelectron microscopic localization of Hsp70 in synaptic sites" - "Immunoreactive structures for Hsc70 were similar to those staining for Hsp70. Asymmetrical synapses (Fig. 8, asterisks), including axospinous ones (Fig. 8B, asterisk), were strongly stained, but symmetrical ones were stained weakly (Fig. 8A, large open arrows). Presynaptic thickenings and synaptic vesicles were stained weakly. Patchy staining was scattered throughout the cytoplasm.". Experimental description: - "The One-Triton PSD fraction (Cho et al., 1992) was prepared from adult rat (Sprague-Dawley) forebrains" - "Cultures of embryonic day 18 rat hippocampal neurons were grown as described previously"
Gene products: Hspa8

Annotated activities:
1. activity of Hspa8 [cell fractionation, cell-based assay, confocal microscopy, electron microscopy, immunodetection assay, qualitative western immunoblotting: PMID 11230095]
   occurs in: postsynaptic density (part of glutamatergic synapse (part of hippocampal formation)) [PMID 11230095]